hsa-miR-2113
Homo sapiens, miRTarBase

Content: experimentally tested microRNA to target interactions; genes are those of the organism named

Weak evidence from HITS-CLIP, PMID 19536157 (5):
- DMXL1 (Dmx like 1)
- MT1A (metallothionein 1A)
- SOX17 (SRY-box transcription factor 17)
- ASTN2 (astrotactin 2)
- ADRB1 (adrenoceptor beta 1)

Weak evidence from HITS-CLIP, PMID 21572407 (1):
- IGF2BP1 (insulin like growth factor 2 mRNA binding protein 1)

Weak evidence from HITS-CLIP, PMID 23313552 (13):
CEMIP2, CLIP1, CTNNB1, FHL2, HNRNPA1, HNRNPA1L2, NFIC, NHSL2, NUP210, RPP25, SLC43A3, SRCAP, TK1

Weak evidence from HITS-CLIP, PMID 23824327 (21):
AFF2 BTLA C15orf61 CARNMT1 CFAP251 FAM89A HEPHL1 HOMER1 KLHL12 MAP1LC3B PPY PRRG4 RABGEF1 SCRT2 SIN3A SLC1A1 SLC38A9 SRRM4 TEX9 UBE2Z ZNF581

Weak evidence from HITS-CLIP, PMID 24906430 (2):
ZNF860, ZEB1

Weak evidence from HITS-CLIP, PMID 27418678 (15):
HSD17B12, MMAB, IL40, EFNB1, ZNF738, FBRSL1, PRELID2, SERINC1, SLC2A12, RPS6KA6, TNRC6B, CLDN19, VSNL1, COA7, ERVMER34-1

Weak evidence from HITS-CLIP, PMID 28735896 (1):
CSNK1G1

Weak evidence from PAR-CLIP, HITS-CLIP, PMID 21572407 (1):
SLC30A7

Weak evidence from PAR-CLIP, PMID 20371350 (10):
- MDM2 (MDM2 proto-oncogene)
- TMEM236 (transmembrane protein 236)
- DMD (dystrophin)
- HMGN4 (high mobility group nucleosomal binding domain 4)
- ZBTB18 (zinc finger and BTB domain containing 18)
- SMIM13 (small integral membrane protein 13)
- KSR2 (kinase suppressor of ras 2)
- PBOV1 (prostate and breast cancer overexpressed 1)
- REV3L (REV3 like, DNA directed polymerase zeta catalytic subunit)
- TFDP1 (transcription factor Dp-1)

Weak evidence from PAR-CLIP, PMID 21572407 (27):
CBX1, ETNK1, SLC25A46, NDUFA6, ATXN1, E2F8, BTF3L4, CNNM2, FBXO8, COXFA4L3, CCDC6, CHEK2, GPRC5B, ALG1, SALL3, YWHAH, MYORG, HECTD2, FOXN2, POC1B-GALNT4, CHERP, GALNT4, ANKRD27, MPRIP, DCUN1D3,
NUTF2, GFPT1

Weak evidence from PAR-CLIP, PMID 22012620 (12):
ADSS2, ARHGAP35, CLOCK, COL9A2, ERBB3, LINC02873, PKIA, PORCN, RORA, SNX33, TIGD2, TTR

Weak evidence from PAR-CLIP, PMID 22100165 (4):
CD248, DENND4C, COXFA4P1, INSL4

Weak evidence from PAR-CLIP, PMID 22291592 (1):
RPP25L

Weak evidence from PAR-CLIP, PMID 23446348 (20):
- ABHD15 (abhydrolase domain containing 15)
- BIRC5 (baculoviral IAP repeat containing 5)
- CACNG1 (calcium voltage-gated channel auxiliary subunit gamma 1)
- CASP10 (caspase 10)
- DYRK1A (dual specificity tyrosine phosphorylation regulated kinase 1A)
- FAM120AOS (family with sequence similarity 120 member A opposite strand)
- GDPGP1 (GDP-D-glucose phosphorylase 1)
- LYRM7 (LYR motif containing 7)
- MRPS10 (mitochondrial ribosomal protein S10)
- NAA15 (N-alpha-acetyltransferase 15, NatA auxiliary subunit)
- NOA1 (nitric oxide associated 1)
- NPFFR1 (neuropeptide FF receptor 1)
- PHC3 (polyhomeotic homolog 3)
- PIGP (phosphatidylinositol glycan anchor biosynthesis class P)
- PNPLA3 (patatin like domain 3, 1-acylglycerol-3-phosphate O-acyltransferase)
- PPTC7 (protein phosphatase targeting COQ7)
- RNF11 (ring finger protein 11)
- SLC25A45 (solute carrier family 25 member 45)
- SLC38A1 (solute carrier family 38 member 1)
- ZMIZ2 (zinc finger MIZ-type containing 2)

Weak evidence from PAR-CLIP, PMID 23592263 (13):
- B2M (beta-2-microglobulin)
- BCAT1 (branched chain amino acid transaminase 1)
- DYRK2 (dual specificity tyrosine phosphorylation regulated kinase 2)
- ELL2 (elongation factor for RNA polymerase II 2)
- FZD6 (frizzled class receptor 6)
- HMGCS1 (3-hydroxy-3-methylglutaryl-CoA synthase 1)
- HSDL1 (hydroxysteroid dehydrogenase like 1)
- MITF (melanocyte inducing transcription factor)
- NAV1 (neuron navigator 1)
- NRAS (NRAS proto-oncogene, GTPase)
- SOCS1 (suppressor of cytokine signaling 1)
- TMEM64 (transmembrane protein 64)
- WEE1 (WEE1 G2 checkpoint kinase)

Weak evidence from PAR-CLIP, PMID 24398324 (1):
ZC3H11A

Weak evidence from PAR-CLIP, PMID 26701625 (2):
- DOT1L (DOT1 like histone lysine methyltransferase)
- HNRNPU (heterogeneous nuclear ribonucleoprotein U)

Weak evidence from PAR-CLIP, PMID 27292025 (4):
HMGN2, CAPRIN1, DSEL, B3GALNT2
